Reaction: L-threonine (MNXM142) [side 1] + Na(+) (MNXM27) [side 2] + L-methionine (MNXM738804) [side 2] = L-threonine (MNXM142) [side 2] + Na(+) (MNXM27) [side 1] + L-methionine (MNXM738804) [side 1]
Mass and charge balanced. Transport between compartments.
Compounds:
- L-threonine (MNXM142; chebi:57926), C4H9NO3, charge 0, SMILES C[C@@H](O)[C@H]([NH3+])C(=O)[O-]
- Na(+) (MNXM27; chebi:29101), Na, charge 1, SMILES [Na+]
- L-methionine (MNXM738804; chebi:57844), C5H11NO2S, charge 0, SMILES CSCC[C@H]([NH3+])C(=O)[O-]

The same reaction in each source database:
- BiGG: L-Methionine [cytosol] + Sodium [cytosol] + L-Threonine [extracellular] = L-Threonine [cytosol] + L-Methionine [extracellular] + Sodium [extracellular]
- VMH: Sodium [extracellular] + L-threonine [cytosol] + L-methionine [extracellular] => Sodium [cytosol] + L-threonine [extracellular] + L-methionine [cytosol]

Names: Y+LAT2 Utilized transport

Source identifiers: BiGG r1744, VMH r1744
MetaNetX MNXR105671
